Therapeutic tol-DC in organ allotransplantationTol DC can be either recipient- or donor-derived (in the case of living-donor transplantation)
Tolerogenic dendritic cells and their role in transplantation. Mohamed Ezzelarab, et al. Semin Immunol. ;23(4):252-263. PMC3192911, F2

Therapeutic tol-DC in organ allotransplantationTol DC can be either recipient- or donor-derived (in the case of living-donor transplantation). Recipient DC can be pulsed with donor antigen in various forms (donor cell lysate, exosomes, apoptotic bodies). During tol DC preparation, DC can be treated pharmacologically e.g. with dexamethasone VitD3/IL-10 to induce maturation resistance. Typical tol DC secrete and express cell surface regulatory molecules, that mediate the tolerogenic influence of tol DC on recipient T cells. As a result, tolerance to the donor antigen can be achieved through induction of regulatory T cells, as well as via the induction of anergy and deletion of effector and memory T cells. Additionally, infused tol DC can be reprocessed by recipient antigen-presenting cells (APC), promoting organ allograft survival through the indirect pathway. IDO, indoleamine dioxygenase; PD-L1, programed death ligand-1; HO-1, hemoxygenase-1.

Candidate Homo sapiens genes, from OCR of the figure and alias matching: HLA-G, FOXP3, APC
Candidate Mus musculus genes, from OCR of the figure and alias matching: Fasl, Foxp3, Apc
